2 reactions in ModelSEED biochemistry, ordered through shared intermediates.

1. rxn01303 | Acetyl-CoA:L-homoserine O-acetyltransferase | Acetyl-CoA + L-Homoserine => CoA + O-Acetyl-L-homoserine | EC 2.3.1.31
2. rxn00952 | O-acetyl-L-homoserine:hydrogen sulfide S-(3-amino-3-carboxypropyl)transferase | H2S + O-Acetyl-L-homoserine => Acetate + Homocysteine | EC 2.5.1.49, 4.2.99.10

The MetaCyc pathway above is L-homocysteine biosynthesis.
Classes: L-methionine De Novo Biosynthesis; L-cysteine Biosynthesis; L-methionine Biosynthesis; Other Amino Acid Biosynthesis; Proteinogenic Amino Acid Biosynthesis; Amino Acid Biosynthesis
Contained in: L-methionine biosynthesis III; superpathway of L-cysteine biosynthesis (fungi); superpathway of sulfur amino acid biosynthesis (Saccharomyces cerevisiae); superpathway of L-methionine biosynthesis (by sulfhydrylation)